Organism: Brucella abortus (strain 2308)

Sub-pathway: D-glyceraldehyde 3-phosphate and beta-D-fructose 6-phosphate from D-ribose 5-phosphate and D-xylulose 5-phosphate (non-oxidative stage)
Step 2 of 3: Transaldolase, gene tal (BAB1_1813), UniProt Q2YLI1, EC 2.2.1.2
  D-sedoheptulose 7-phosphate + D-glyceraldehyde 3-phosphate = D-erythrose 4-phosphate + beta-D-fructose 6-phosphate [RHEA:17053]
  Location: Cytoplasm
  Function: Transaldolase involved in the non-oxidative phase in the pentose phosphate pathway. Catalyzes the reversible conversion of sedoheptulose-7-phosphate and D-glyceraldehyde 3-phosphate into erythrose-4-phosphate and beta-D-fructose 6-phosphate. Transaldolase is important for the balance of metabolites in the pentose-phosphate pathway.
  Evidence for the pathway: by sequence model

Pathway: pentose phosphate pathway (carbohydrate degradation) in Brucella abortus (strain 2308).
